One subsystem of iEcolC_1368, a genome-scale metabolic model of Escherichia coli ATCC 8739: 47 reactions and 24 genes.

reaction | equation | compartment | EC | gene rule | PMID
1,4-alpha-D-glucan transport via diffusion (extracellular to periplasm) irreversible | 1,4-alpha-D-glucan [extracellular space] → 1,4-alpha-D-glucan [periplasm] | several | 2.4.1.161 | EcolC_3993 | -
Adenosine transport via diffusion (extracellular to periplasm) | Adenosine [extracellular space] ⇌ Adenosine [periplasm] | several | - | EcolC_3222 | -
Adenosylcobalimin transport via ton system (extermal) | Adenosylcobalamin [extracellular space] + H+ [periplasm] → Adenosylcobalamin [periplasm] + H+ [cytosol] | several | - | EcolC_4050 and (EcolC_2375 and EcolC_0690 and EcolC_0689) | -
Aerobactin secretion (to extracellular) | Aerobactin minus Fe3 [periplasm] + H+ [periplasm] → Aerobactin minus Fe3 [extracellular space] + H+ [cytosol] | several | - | - | -
Aerobactin transport via ton system (extracellular) | Aerobactin [extracellular space] + H+ [periplasm] → Aerobactin [periplasm] + H+ [cytosol] | several | - | - | -
Cobinamide transport via ton system (extermal) | Cobinamide [extracellular space] + H+ [periplasm] → Cobinamide [periplasm] + H+ [cytosol] | several | - | EcolC_4050 and (EcolC_2375 and EcolC_0690 and EcolC_0689) | -
Cob(1)alamin transport via ton system (extermal) | Cob(I)alamin [extracellular space] + H+ [periplasm] → Cob(I)alamin [periplasm] + H+ [cytosol] | several | - | EcolC_4050 and (EcolC_2375 and EcolC_0690 and EcolC_0689) | -
Chloramphenicol transport via TolC system | Chloramphenicol [periplasm] + H+ [periplasm] → Chloramphenicol [extracellular space] + H+ [cytosol] | several | - | EcolC_3153 and EcolC_1207 and EcolC_0662 | -
Coprogen transport via ton system (extracellular) | Coprogen [extracellular space] + H+ [periplasm] → Coprogen [periplasm] + H+ [cytosol] | several | - | EcolC_2499 and (EcolC_2375 and EcolC_0690 and EcolC_0689) | -
N-acetylneuraminate transport via diffusion (extracellular to periplasm) | N-Acetylneuraminate [extracellular space] ⇌ N-Acetylneuraminate [periplasm] | several | - | EcolC_2667 or EcolC_1435 | -
Deoxyadenosine transport via diffusion (extracellular to periplasm) | Deoxyadenosine [extracellular space] ⇌ Deoxyadenosine [periplasm] | several | - | EcolC_3222 | -
Copper transport out via proton antiport | Cu+ [cytosol] + H+ [extracellular space] → Cu+ [extracellular space] + H+ [cytosol] | several | - | EcolC_3074 and EcolC_3073 and EcolC_3072 and EcolC_3071 | -
Deoxycytidine transport via diffusion (extracellular to periplasm) | Deoxycytidine [extracellular space] ⇌ Deoxycytidine [periplasm] | several | - | EcolC_3222 | -
Fatty acid (dodecanoate) transport via facilitated irreversible diffusion (extracellular to periplasm) | Dodecanoate (n-C12:0) [extracellular space] → Dodecanoate (n-C12:0) [periplasm] | several | - | EcolC_1309 | -
Doxorubicin transport via TolC system | Doxorubicin [periplasm] + H+ [periplasm] → Doxorubicin [extracellular space] + H+ [cytosol] | several | - | EcolC_3153 and EcolC_1207 and EcolC_0662 | -
Deoxyuridine transport via diffusion (extracellular to periplasm) | Deoxyuridine [extracellular space] ⇌ Deoxyuridine [periplasm] | several | - | EcolC_3222 | -
Fe-enterobactin transport via ton system (extracellular) | Fe-enterobactin [extracellular space] + H+ [periplasm] → Fe-enterobactin [periplasm] + H+ [cytosol] | several | - | EcolC_3061 and (EcolC_2375 and EcolC_0690 and EcolC_0689) | -
Ferroxamine transport via ton system (extracellular) | Generic ferrioxamine-Fe-III [extracellular space] + H+ [periplasm] → Generic ferrioxamine-Fe-III [periplasm] + H+ [cytosol] | several | - | EcolC_3509 and (EcolC_2375 and EcolC_0690 and EcolC_0689) | -
Ferric-dicitrate transport via ton system (extracellular) | Fe(III)dicitrate [extracellular space] + H+ [periplasm] → Fe(III)dicitrate [periplasm] + H+ [cytosol] | several | - | EcolC_0743 and (EcolC_2375 and EcolC_0690 and EcolC_0689) | -
Ferric 2,3-dihydroxybenzoylserine transport via ton system (extracellular) | Ferric 2,3-dihydroxybenzoylserine [extracellular space] + H+ [periplasm] → Ferric 2,3-dihydroxybenzoylserine [periplasm] + H+ [cytosol] | several | - | (EcolC_2838 and (EcolC_2375 and EcolC_0690 and EcolC_0689)) or (EcolC_1493 and (EcolC_2375 and EcolC_0690 and EcolC_0689)) | -
Fe(III)hydroxamine transport via ton system (extracellular) | Fe(III)hydroxamate [extracellular space] + H+ [periplasm] → Fe(III)hydroxamate [periplasm] + H+ [cytosol] | several | - | EcolC_3509 and (EcolC_2375 and EcolC_0690 and EcolC_0689) | -
Ferrichrome transport via ton system (extracellular) | Ferrichrome [extracellular space] + H+ [periplasm] → Ferrichrome [periplasm] + H+ [cytosol] | several | - | EcolC_3509 and (EcolC_2375 and EcolC_0690 and EcolC_0689) | -
Fusidic acid transport via TolC system | Fusidic acid [periplasm] + H+ [periplasm] → Fusidic acid [extracellular space] + H+ [cytosol] | several | - | EcolC_3153 and EcolC_1207 and EcolC_0662 | -
Glucose transport via diffusion (extracellular to periplasm) | D-Glucose [extracellular space] → D-Glucose [periplasm] | several | - | EcolC_3993 | -
Guanine transport via diffusion (extracellular to periplasm) | Guanine [extracellular space] ⇌ Guanine [periplasm] | several | - | EcolC_3222 | -
Hexadecanoate transport via facilitated irreversible diffusion (extracellular to periplasm) | Hexadecanoate (n-C16:0) [extracellular space] → Hexadecanoate (n-C16:0) [periplasm] | several | - | EcolC_1309 | -
Hexadecenoate transport via facilitated irreversible diffusion (extracellular to periplasm) | Hexadecenoate (n-C16:1) [extracellular space] → Hexadecenoate (n-C16:1) [periplasm] | several | - | EcolC_1309 | -
Inosine transport via diffusion (extracellular to periplasm) | Inosine [extracellular space] ⇌ Inosine [periplasm] | several | - | EcolC_3222 | -
Maltohexaose transport via diffusion (extracellular to periplasm) irreversible | Maltohexaose [extracellular space] → Maltohexaose [periplasm] | several | - | EcolC_3993 | -
MaltopentaoseMaltotriose transport via diffusion (extracellular to periplasm) irreversible | Maltopentaose [extracellular space] → Maltopentaose [periplasm] | several | - | EcolC_3993 | -
Maltotriose transport via diffusion (extracellular to periplasm) irreversible | Maltotriose [extracellular space] → Maltotriose [periplasm] | several | - | EcolC_3993 | -
MaltotetraoseMaltotriose transport via diffusion (extracellular to periplasm) irreversible | Maltotetraose [extracellular space] → Maltotetraose [periplasm] | several | - | EcolC_3993 | -
MaltoseMaltotriose transport via diffusion (extracellular to periplasm) irreversible | Maltose [extracellular space] → Maltose [periplasm] | several | - | EcolC_3993 | -
Minocycline transport via TolC system | H+ [periplasm] + Minocycline [periplasm] → H+ [cytosol] + Minocycline [extracellular space] | several | - | EcolC_3153 and EcolC_1207 and EcolC_0662 | -
Myo-inositol phosphate transport via diffusion (extracellular to periplasm) | Myo-Inositol hexakisphosphate [extracellular space] → Myo-Inositol hexakisphosphate [periplasm] | several | - | - | -
Octadecanoate transport via facilitated irreversible diffusion (extracellular to periplasm) | Octadecanoate (n-C18:0) [extracellular space] → Octadecanoate (n-C18:0) [periplasm] | several | - | EcolC_1309 | -
Octadecenoate (n-C18:1) transport via facilitated irreversible diffusion (extracellular to periplasm) | Octadecenoate (n-C18:1) [extracellular space] → Octadecenoate (n-C18:1) [periplasm] | several | - | EcolC_1309 | -
Protoheme transport irreversible out via diffusion (periplasm to extracellular) | Protoheme [periplasm] → Protoheme [extracellular space] | several | - | - | -
Tetracycline transport via TolC system | H+ [periplasm] + Tetracycline [periplasm] → H+ [cytosol] + Tetracycline [extracellular space] | several | - | EcolC_3153 and EcolC_1207 and EcolC_0662 | -
Tetradecanoate transport via facilitated irreversible diffusion (extracellular to periplasm) | Tetradecanoate (n-C14:0) [extracellular space] → Tetradecanoate (n-C14:0) [periplasm] | several | - | EcolC_1309 | -
Tetradecenoate transport via facilitated irreversible diffusion (extracellular to periplasm) | Tetradecenoate (n-C14:1) [extracellular space] → Tetradecenoate (n-C14:1) [periplasm] | several | - | EcolC_1309 | -
Uridine transport via diffusion (extracellular to periplasm) | Uridine [extracellular space] ⇌ Uridine [periplasm] | several | - | EcolC_3222 | -
4-hydroxyphenylacetate transport via diffusion (extracellular to periplasm) | 4-Hydroxyphenylacetate [extracellular space] ⇌ 4-Hydroxyphenylacetate [periplasm] | several | - | EcolC_3340 or EcolC_2667 or EcolC_2279 or EcolC_1435 | -
Novobiocin transport via diffusion (extracellular to periplasm) | Novobiocin [extracellular space] ⇌ Novobiocin [periplasm] | several | - | none (spontaneous) | -
Novobiocin transport via TolC system | H+ [periplasm] + Novobiocin [periplasm] → H+ [cytosol] + Novobiocin [extracellular space] | several | - | EcolC_3153 and EcolC_1207 and EcolC_0662 | -
Rifampin transport via diffusion (extracellular to periplasm) | Rifampin [extracellular space] ⇌ Rifampin [periplasm] | several | - | none (spontaneous) | -
Rifampin transport via TolC system | H+ [periplasm] + Rifampin [periplasm] → H+ [cytosol] + Rifampin [extracellular space] | several | - | EcolC_3153 and EcolC_1207 and EcolC_0662 | -

Subsystem: Transport, Outer Membrane